MNXR113642: choline trimethylamine-lyase (acetaldehyde-forming)

Reaction: trimethylamine + acetaldehyde = choline
Mass and charge balanced.
Compounds:
- trimethylamine (MNXM1094294; chebi:58389), C3H10N, charge 1, SMILES C[NH+](C)C
- acetaldehyde (MNXM75; chebi:15343), C2H4O, charge 0, SMILES CC=O
- choline (MNXM90; chebi:15354), C5H14NO, charge 1, SMILES C[N+](C)(C)CCO
EC numbers: 4.3.99.4 (choline trimethylamine-lyase)

The same reaction in each source database:
- KEGG R10285 (choline trimethylamine-lyase (acetaldehyde-forming)): Choline <=> Trimethylamine + Acetaldehyde + H+
- MetaCyc RXN-13946: choline => trimethylamine + acetaldehyde
- Rhea 35095: choline = trimethylamine + acetaldehyde
- ModelSEED rxn40127 (choline trimethylamine-lyase (acetaldehyde-forming)): Choline = Acetaldehyde + (CH3)3N
- VMH CHOLTMAL: Choline => Acetaldehyde + trimethylamine
